ORP4C, OSBP(oxysterol binding protein)-related protein 4C (Arabidopsis thaliana)

Lipid-related gene in the LIPID MAPS Proteome Database (LMP010725). Gene ID 835830. UniProt Q9LVD4.

Synonyms: MJB24.5; MJB24_5; ORP4C; OSBP(oxysterol binding protein)-related protein 4C
Alternate names: OSBP(oxysterol binding protein)-related protein 4C
Function: May be involved in the transport of sterols. {ECO:0000250}.
Similarity: Belongs to the OSBP family. {ECO:0000305}.
Tissue Specificity: Expressed in flowers. {ECO:0000269 PubMed:16897474}.
GO function: lipid binding (IEA)
GO process: lipid transport (IEA)
Domains: Oxysterol-binding protein; Oxysterol-binding protein, conserved site